DUS1 (SGD:S000004545)
GO-CAM causal activity model. Organism: Saccharomyces cerevisiae S288C.

Annotated activities:
- DUS1 acts in tRNA modification [mutant phenotype: PMID 14970222]
- DUS1 has tRNA dihydrouridine synthase activity [mutant phenotype: PMID 14970222]
Other statements:
- DUS1 (located in nucleus) [high throughput direct assay: PMID 14562095]